# KDM4B
Type: protein
Organism: Homo sapiens
Identifier: O94953
Protein name: Lysine-specific demethylase 4B

Curated causal relations that act on it:
- DNA_damage (stimulus) up-regulates KDM4B (indirect).
  Evidence (PMID 30759871; Homo sapiens): The KDM4 family of Jumonj domain histone demethylases specifically target di- and tri-methylated lysine 9 on histone H3 (H3K9me3), removing a modification central to defining heterochromatin and gene repression. KDM4 enzymes are generally over-expressed in cancers, making them compelling targets for study and therapeutic inhibition. One of these family members, KDM4B, is especially interesting due to its regulation by multiple cellular stimuli, including DNA damage, steroid hormones, and hypoxia.
- Hypoxia (stimulus) up-regulates KDM4B (indirect).
  Evidence (PMID 30759871; Homo sapiens): The KDM4 family of Jumonj domain histone demethylases specifically target di- and tri-methylated lysine 9 on histone H3 (H3K9me3), removing a modification central to defining heterochromatin and gene repression. KDM4 enzymes are generally over-expressed in cancers, making them compelling targets for study and therapeutic inhibition. One of these family members, KDM4B, is especially interesting due to its regulation by multiple cellular stimuli, including DNA damage, steroid hormones, and hypoxia.
- 2-oxoglutarate(2-) (small molecule) up-regulates the activity of KDM4B by chemical activation.
  Evidence (PMID 29981745): Histone lysine demethylases (KDMs) are 2-oxoglutarate-dependent dioxygenases (2-OGDDs) that regulate gene expression by altering chromatin structure.  2-OG is a central intermediate of the Krebs cycle, where it is produced by isocitrate dehydrogenase (IDH) isoenzymes 2 and 3.
- MAPK1 (Mitogen-activated protein kinase 1) stabilizes KDM4B by phosphorylation at Thr305 (IDYGKVAtQCTCRKD), Thr1065 (AKRPRVGtPLATEDS), Ser566 (PTWKEPVsPMELTGP), Ser352 (TRPTALTsPELSSWS).
  Evidence (PMID 28945223; Homo sapiens, HCT-116 cell): In addition, the phosphorylation of JMJD2B via p-ERK at Thr305, Ser352, Ser566 and Thr1065 contribute to JMJD2B stability. p-ERK stabilizes the JMJD2B protein level by protecting JMJD2B from ubiquitination and proteasome degradation.
- EPAS1 (Endothelial PAS domain-containing protein 1) increases the expression of KDM4B by transcriptional regulation.
  Evidence (PMID 32938217; Homo sapiens): To this end, we confirm that KDM3A, KDM4B, KDM4C, KDM5B, KDM5C, and KDM62 are direct targets of HIF-1a while extent the list of known targets to KDM2A, KDM2B, KDM4D, KDM5A, and KDM6A. The results demonstrated that majority of the KDMs were similarly induced (KDM2A, KDM2B, KDM3A, KDM4B, KDM4C, KDM4D, KDM5A, KDM5B, KDM5C, KDM6B, and KDM7A) or repressed (KDM NO66 and KDM1A) by both HIF-1a and HIF-2a.
- ESR1 (Estrogen receptor) increases the expression of KDM4B by transcriptional regulation (indirect).
  Evidence (PMID 20682797; Homo sapiens, T-47D cell): Here, we show the histone demethylase JMJD2B is regulated by both ERalpha and HIF-1alpha, drives breast cancer cell proliferation in normoxia and hypoxia, and epigenetically regulates the expression of cell cycle genes such as CCND1, CCNA1, and WEE1. these data indicate that JMJD2B is a bona fide target of ERα and its expression in ER-positive breast cancer cells is mainly dependent on ERα.
- HIF1A (Hypoxia-inducible factor 1-alpha) increases the expression of KDM4B by transcriptional regulation.
  Evidence (PMID 20682797; Homo sapiens, T-47D cell): Here, we show the histone demethylase JMJD2B is regulated by both ERalpha and HIF-1alpha, drives breast cancer cell proliferation in normoxia and hypoxia, and epigenetically regulates the expression of cell cycle genes such as CCND1, CCNA1, and WEE1.
  Evidence (PMID 32938217; Homo sapiens): To this end, we confirm that KDM3A, KDM4B, KDM4C, KDM5B, KDM5C, and KDM62 are direct targets of HIF-1a while extent the list of known targets to KDM2A, KDM2B, KDM4D, KDM5A, and KDM6A. The results demonstrated that majority of the KDMs were similarly induced (KDM2A, KDM2B, KDM3A, KDM4B, KDM4C, KDM4D, KDM5A, KDM5B, KDM5C, KDM6B, and KDM7A) or repressed (KDM NO66 and KDM1A) by both HIF-1a and HIF-2a.
- TP53 (Cellular tumor antigen p53) increases the expression of KDM4B by transcriptional regulation.
  Evidence (PMID 28073943; Homo sapiens, HCT-116 cell): KDM4B/JMJD2B is a p53 target gene that modulates the amplitude of p53 response after DNA damage. p53 directly regulates JMJD2B gene expression by binding to a canonical p53-consensus motif in the JMJD2B promoter.